Candidate Homo sapiens genes, from OCR of the figure and alias matching: PLA2G15, ACSS2, ACCS, KLK15, CACNA1A

Caption: Proposed regulatory pattern for the ‘12.5T’ compared to the ‘FHT’ fruit. (A) Integrative perspective of fruit physiology and ripening hormones. Across the physiological traits assessed in this study, the ‘12.5T’ fruit exhibited: (a) reduced ethylene production, sugars, and IDA; (b) extended ripening time, high firmness, ABA levels, and β-carotene content (P < 0.05); and (c) color and other quality parameters (see Fig. 1) similar to the ‘FHT’. Hormone regulation: focusing on the ‘12.5T’ fruit, transcriptomic analysis suggests differential expression of ABA-related genes (Fig. 3F). We propose that upregulated NCEDs may lead to increased ABA production, and that storage at 12.5°C reduced expression of RCARs, potentially requiring more active ABA production to interact with receptor proteins. Contrary to typical ABA signaling transduction, our data showed activation of PP2Cs, and no changes in SnRK2s, implying an abnormal regulation of the ABA pathways. High ABA contents may contribute to the upregulation of ethylene biosynthesis genes [26], sustaining ethylene production under low temperatures postharvest. Furthermore, our data suggest that RCARs, PP2Cs, ACOs, and ACSs may be regulated by DNA methylation (see Table 2). (B) Chronological clocks versus multiple biological clocks in fruit off-the-vine development at 12.5°C. The chronological age of the ‘12.5T’ fruit does not align with its biological age. We use the term ‘development’ to describe the processes undergone by ‘12.5T’ fruit, recognizing it as more than a simple ripening and senescence process. We propose the existence of multiple biological clocks by integrating concepts elaborated by Jensen et al. in mammals [52] and by van de Poel et al. in tomatoes [53]. Using the ‘FHT’ fruit as the standard, our ‘12.5T’ fruit appears ‘young’ in the clocks of ‘firmness’, ‘ethylene’ and ‘DNA methylation’. However, it shared the same age under the clock of ‘fruit color’ and some master ‘ripening TFs’, i.e. RIN, FUL1, and FUL2 expression and is evidently ‘older’ according to the chronological clock. This suggests a complex interplay of biological processes governing fruit development, under low but non-chilling temperature, with different traits exhibiting varied rates of changes over time
Paper: Integrative analysis of the methylome and transcriptome of tomato fruit (Solanum lycopersicum L.) induced by postharvest handling. Jiaqi Zhou, et al. Hortic Res. 2024 Jun;11(6). PMC11151332, F6
Pathway figure: Proposed regulatory pattern for the ‘12
